Target: EIF4H
Organism: Homo sapiens
Identifier: Q15056
Protein name: Eukaryotic translation initiation factor 4H

Regulation collected from pathway and interaction resources:
Signalling regulators without a cited paper, each activates EIF4H: CSNK1E, PAK1, PRKCA, RAF1, RPS6KA5, STK16, STK17A [PhosphoNetworks, Wang]; DYRK4, EIF4B, FGFR1, GRK5, PDPK1, STK24, SYK, TGFBR2 [Wang]
Transcription factors without a cited paper, each regulates transcription of EIF4H: E2F4 [PAZAR, RegNetwork, TRED, DoRothEA confidence A]
Binding partners, no direction known: C11orf68 [HPRD, HuRI, IntAct, SPIKE; PMID 16189514, 25416956, 31515488, 17145710]

Intercellular roles and location: intracellular